The Fe₃O₄@MnSiO₃-based vaccine platform fabricated through carrier synthesis, antigen loading, and functionalization
Pollen-inspired multifunctional nanocarrier for porcine circovirus 2 vaccine delivery. Yanling Zhuo, et al. J Nanobiotechnology. 2026;24(NA). PMC13227842, F1

Schematic illustration of the Fe₃O₄@MnSiO₃-based vaccine platform fabricated through carrier synthesis, antigen loading, and functionalization. Upon subcutaneous injection and uptake by antigen-presenting cells, the nanovaccine releases Cap protein and Mn²⁺ within acidic lysosomes. Mn²⁺ activates the cGAS-STING pathway, boosting type I interferon production and facilitating dendritic cell (DC) maturation and antigen presentation. Processed antigens are presented via MHC-I and MHC-II to activate CD8⁺ and CD4⁺ T cells, respectively, eliciting humoral and cellular immune responses. These responses drive the generation of specific antibodies and sensitized T lymphocytes, which collectively clear virus-infected cells and establish potent immune protection
